Data on one enzyme class from the literature (BRENDA)
Natural substrates and products in Sulfurisphaera tokodaii: D-glucosamine 6-phosphate -> D-galactosamine 6-phosphate [Dadashipour 2018]
Subunits in Sulfurisphaera tokodaii: x * 35100, SDS-PAGE [Dadashipour 2018]
Natural substrates and products in Sulfurisphaera tokodaii DSM 16993: D-glucosamine 6-phosphate -> D-galactosamine 6-phosphate [Dadashipour 2018]

Enzyme: EC 5.1.3.42: D-glucosamine-6-phosphate 4-epimerase.
MetaCyc pathways: UDP-N-acetyl-D-galactosamine biosynthesis III
Protein in Sulfurisphaera tokodaii: STK_22450 (Q96YC2) [Dadashipour 2018]
Names used in Sulfurisphaera tokodaii: ST2245 (locus name) [Dadashipour 2018]
Protein in Sulfurisphaera tokodaii DSM 16993: STK_22450 (Q96YC2) [Dadashipour 2018]

References:
[Dadashipour 2018] Dadashipour, M.; Iwamoto, M.; Hossain, M.; Akutsu, J.; Zhang, Z.; Kawarabayasi, Y. Identification of a direct biosynthetic pathway for UDP-N-acetylgalactosamine from glucosamine-6-phosphate in thermophilic crenarchaeon Sulfolobus tokodaii (2018), J. Bacteriol., 200, e00239-18 .